Inositol metabolism in B
An improved Bacillus subtilis cell factory for producing scyllo-inositol, a promising therapeutic agent for Alzheimer’s disease. Kosei Tanaka, et al. Microb Cell Fact. 2013;12:124-124. PMC3878828, F1

Inositol metabolism in B. subtilis.B. subtilis iol genes encoding enzymes for reactions in the inositol catabolic pathway and the respective intermediate compounds are shown. The symbols ↑ and Δ indicate over-expressed and deleted genes in KU106, respectively.
